HSPA2: pathway-derived functional interactions
Reactome functional interaction network. Organism: Homo sapiens.

- HSPA2 inhibits (-) [inhibition] GPR37, PRKN, SNCA, STUB1.
- HSPA2 is functionally linked, without direction, to [same complex, shared input] DIDO1, FKBP6, RAD21, REC8, SMC1A, SMC1B, SMC3, STAG1, STAG2, STAG3, SYCE1, SYCE2, SYCE3, SYCP1, SYCP2, SYCP3, TEX12, UBE2I.
- HSPA2 is functionally linked, without direction, to [same reaction] SNCB, TOR2A.